Organism: Homo sapiens
Source: DisGeNet, disease

Members (5):
1. DHCR24, FLOT1, HMGCR, LDLR, LSS

Category: Chronic Q Fever